ginsenoside Rh1
Homo sapiens, Comparative Toxicogenomics Database, MeSH C425564

Ginsenoside Rh1 results in increased expression of mRNA:
- FOS, TFF1 (PMID 16204943)

Ginsenoside Rh1 results in increased expression of protein:
- PGR (PMID 16204943)

Ginsenoside Rh1 results in decreased susceptibility to protein:
- TNF (PMID 21875580)

Interactions in context:
- ginsenoside Rh1 inhibits the reaction [TNF protein results in increased expression of ICAM1 protein] (PMID 21875580)
- ginsenoside Rh1 inhibits the reaction [Galactose results in increased secretion of IL6 protein] (PMID 29412148)
- ginsenoside Rh1 inhibits the reaction [TNF protein results in increased expression of [ITGA4 protein binds to ITGB1 protein]] (PMID 21875580)
- ginsenoside Rh1 inhibits the reaction [TNF protein results in increased expression of [ITGAL protein binds to ITGB2 protein]] (PMID 21875580)
- ginsenoside Rh1 inhibits the reaction [TNF protein results in increased expression of SELE protein] (PMID 21875580)
- ginsenoside Rh1 inhibits the reaction [TNF protein results in increased expression of VCAM1 protein] (PMID 21875580)

Effects on cell and tissue processes:
- ginsenoside Rh1 results in increased apoptotic DNA fragmentation, in Cell Line, Tumor (PMID 12234484)
- ginsenoside Rh1 results in increased apoptotic process, in Cell Line, Tumor (PMID 12234484)
- calphostin C inhibits the reaction [ginsenoside Rh1 results in decreased cell-cell signaling], in Human Umbilical Vein Endothelial Cells, Cell Line (PMID 11488454)
- Genistein inhibits the reaction [ginsenoside Rh1 results in decreased cell-cell signaling], in Human Umbilical Vein Endothelial Cells, Cell Line (PMID 11488454)
- ginsenoside Rh1 results in decreased cell-cell signaling, in Human Umbilical Vein Endothelial Cells, Cell Line (PMID 11488454)
- ginsenoside Rh1 results in increased cell population proliferation, in MCF-7 Cells (PMID 16204943)
- ginsenoside Rh1 results in increased intracellular estrogen receptor signaling pathway, in MCF-7 Cells (PMID 16204943)
